Pathway figure: The PI3K/AKT pathway is frequently activated in human cancers
Paper: Roles of PI3K/AKT/PTEN Pathway as a Target for Pharmaceutical Therapy. Satoru Matsuda, et al. Open Med Chem J. 2013;7:23-29. PMC3821079, F4

Caption: The PI3K/AKT pathway is frequently activated in human cancers. A variety of signals including growth factors and nutrients leads to the pathway activation. LY294002 and wortmannin are the best characterized PI3Ks inhibitors which prevent ATP to bind to and activate PI3Ks []. Both LY294002 and wortmannin induce apoptosis in cancer cells and rescue drug sensitivity. Both inhibitors are low molecular weight compounds and are also cell-permeable. Wortmannin is a natural metabolite and inhibits all class PI3Ks members with a 50% inhibitory concentration (IC50) of 2-5 nM. LY294002 is a flavonoid-based synthetic compound and inhibits PI3Ks with an IC50 of 1-20 μM []. LY294002 blocks not only PI3Ks activity but also mTOR to the same extent as PI3Ks. Both wortmannin and LY294002 bind to the p110 catalytic subunit of PI3Ks, leading to the blockade of ATP bound to the active portion. PI3K inhibition with LY294002 is reversible, while wortmannin irreversibly inhibits PI3Ks [,]. Several other PI3K inhibitors have been discovered to affect proliferation and survival of cancer cells []. Perifosine is a water soluble synthetic alkylphosphocholine with oral bioavailability, which inhibits AKT phosphorylation through interaction with the PH domain of AKT, resulting in disruption of its PH domain-dependent localization to the cell membrane [] (Fig. ). Perifosine reduces cell proliferation and induces apoptosis accompanied by AKT dephosphorylation in a wide variety of cancers []. Perifosine also targets the MER/ERK 1/2 pro-survival pathway and activated pro-apoptotic JNK. PI-103 is a synthesized PI3K inhibitor of pyridofuropyrimidine, which synergistically sensitizes leukemia stem cells to daunorubicin-induced cytotoxicity []. Furthermore, PI-103 enhances arsenic trioxide cytotoxicity in a heat shock factor 1-dependent manner []. KP372-1, an AKT inhibitor, can induce apoptosis in primary leukemic cells and cell lines without affecting the survival of normal hematopoietic progenitors []. KP372-1 directly inhibited the kinase activity of AKT and PDK1 in a concentration-dependent manner. Furthermore, KP372-1 decreased the phosphorylation of the S6 ribosomal (Ser240/244) protein []. The mTOR inhibitors are the most developed class of compounds which include rapamycin and its derivatives, which bind to FK506 binding protein 12 (FKBP12) []. The rapamycin/FKBP12 complex then binds mTORC1 and inhibits downstream signaling []. Rapamycin cytotoxicity could be intensely increased by co-treatment with etoposide []. Treatment of HL60 cells with phosphatidylinositol ether lipid analogs, a PKB inhibitor, also results in inhibition of proliferation and sensitization to chemotherapeutic agents []. ATP-competitive mTOR inhibitors have been generated that inhibit the activity of both mTORC1 and mTORC2 []. Compared with rapamycin, the mTORC 1/2 inhibitor PP242 more efficiently reduces the development of leukemia in mice []. Combining the PI3K/PDK1 inhibitor BAG956 with RAD001 also results in a synergistic reduction in tumor growth []. PKI-587, a class I PI3Ks inhibitor suppresses phosphorylation of PI3K/AKT/mTOR effectors and induces apoptosis in cancer cells []. NVP-BEZ235, an orally bioavailable imidazoquinoline derivative that inhibits the activity of both PI3K and mTOR by binding to their ATP-binding pocket, reduces proliferation and survival in leukemic cell lines without affecting normal hematopoietic progenitors [] (Fig. ). However, the administration of PI3K/AKT/mTOR inhibitors can give rise to a potentially life-threatening adverse effect such as pneumonitis and so on [].
